Robustness of Bio-Inspired Visual Systems for Collision Prediction in Critical Robot Traffic
Robustness of Bio-Inspired Visual Systems for Collision Prediction in Critical Robot Traffic. Qinbing Fu, et al. Front Robot AI. 2021;8:529872. PMC8378452, F2

Schematic illustration of the proposed feed-forward collision prediction visual neural networks. There are three layers pre-synaptic to the two neurons, the photoreceptor (P), lamina (LA) and medulla (ME) layers. The pre-synaptic neural networks of LGMD-1 and LGMD-2 share the same visual processing in the first two, P and LA layers. The processing yet differs in the third ME layer for the purpose of separating their different selectivity. The ME layer consists of ON/OFF channels wherein the ON channels are rigorously suppressed in the LGMD-2’s circuit (dashed lines). The delayed information is formed by convolving surrounding non-delayed signals in space. The FFI is an individual inhibition pathway to merely the LGMD-1. The PM is a mediation pathway to the medulla layer of the LGMD-2. The two LGMDs pool their pre-synaptic signals respectively to generate spikes that are passed to their post-synaptic neurons. Notably, the non-linearly mapped, hybrid firing rate is the network output deciding the corresponding collision avoidance response.
